A drug

## Properties
Formula: C20H16FN7OS
Exact mass: 421.1121
Mol weight: 421.45

## Efficacy
Antineoplastic, Phosphatidylinositol 3-kinase inhibitor

## Targets
PIK3CD

## Pathways of the targets
PI3K-Akt signaling pathway (hsa04151)
Pathways in cancer (hsa05200)

## Class
Antineoplastic
DG03139  PI3K inhibitor

This drug is Dezapelisib (USAN/INN).
KEGG drug D10924

## Classification
Drug groups > Antineoplastic > DG03139  PI3K inhibitor
Target-based classification of drugs > Enzymes > Transferases (EC2) > Phosphotransferase > PIK3CD

## Comment
Treatment of hematologic malignancies

## Cross-references
CAS: 1262440-25-4
PubChem: 342581781
